Proposed mechanisms for B2‐adrenoceptor‐mediated mTOR signalling in skeletal muscle
Adrenoceptor regulation of the mechanistic target of rapamycin in muscle and adipose tissue. Ling Yeong Chia, et al. Br J Pharmacol. 2019 Jul;176(14):2433-2448. PMC6592864, F1

Proposed mechanisms for β2‐adrenoceptor‐mediated mTOR signalling in skeletal muscle. In skeletal muscle, activation of the β2‐adrenoceptor (β2‐AR) coupled to Gαs stimulates adenylate cyclase, leading to cAMP accumulation. cAMP activates PKA, which then phosphorylates mTORC2. The phosphorylated mTORC2 and GRK2 stimulates translocation of GLUT4 vesicles from the cytosol to the plasma membrane, leading to increased glucose uptake. The long‐term stimulation of β2‐adrenoceptors causes activation of the Akt–mTORC1–S6K pathway and inhibition of myostatin production by PGC1α, which contributes to muscle growth. Insulin binds to the insulin receptor (Insulin‐R), resulting in activation of PI3K. PI3K then increases levels of PIP3, which activates PDK1 to phosphorylate Akt at Thr308. PI3K also activates mTORC2, which phosphorylates Akt at Ser473. Fully activated Akt phosphorylates AS160 to promote GLUT4 translocation to the plasma membrane leading to increased glucose uptake. Akt also phosphorylates mTORC1 and thereby promotes protein synthesis
